Caption: When GPER is activated by G-1, it activates Gs protein. Gs stimulates adenlylyl cyclase (AC) and increases cAMP generation. Cyclic AMP activates both Epac and PKA, the downstream targets. Epac activates Rap1, then RhoA is phosphorylated at serine 188 by both Rap1 signaling and PKA, thereby the activity RhoA and its effector Rho Kinase (ROCK) is inhibited, Reduced Rho kinase activity removes its inhibitory effects on MLCP by decreasing the phosphorylation of MYPT1 (pThr853), the myosin phosphatase target subunit 1 of MLCP, leading to decreased phosphorylation of MLC20 and coronary artery relaxation.
Paper: Activation of G protein-coupled estrogen receptor 1 induces coronary artery relaxation via Epac/Rap1-mediated inhibition of RhoA/Rho kinase pathway in parallel with PKA. Xuan Yu, et al. PLoS One. 2017;12(3):e0173085. PMC5344336, Fig 7
Pathway figure: Activation of G protein-coupled estrogen receptor 1 induces coronary artery relaxation via Epac/Rap1-mediated inhibition of RhoA/Rho kinase pathway in parallel with PKA
